MNXR149268: reaction in the MetaNetX namespace

Reaction: diphosphate + 3 H(+) + 3'-dehydro-AMP = 3'-dehydro-ATP + H2O
Mass and charge balanced.
Compounds:
- diphosphate (MNXM11; chebi:33019), HO7P2, charge -3, SMILES [H]OP(=O)([O-])OP(=O)([O-])[O-]
- H(+) (MNXM1; mnx:PROTON), H, charge 1, SMILES [H+]
- 3'-dehydro-AMP (MNXM6077; chebi:28722), C10H12N5O7P, charge 0, SMILES NC1=NC=NC2=C1N=CN2[C@@H]1O[C@H](COP(=O)(O)O)C(=O)[C@H]1O
- 3'-dehydro-ATP (MNXM4978; chebi:27782), C10H14N5O13P3, charge 0, SMILES NC1=NC=NC2=C1N=CN2[C@@H]1O[C@H](COP(=O)(O)OP(=O)(O)OP(=O)(O)O)C(=O)[C@H]1O
- H2O (WATER; mnx:WATER), H2O, charge 0, SMILES [H]O[H]

The same reaction in each source database:
- ModelSEED rxn03939: H2O + 3'-Keto-3'-deoxy-ATP = PPi + 2 H+ + 3'-Keto-3'-deoxy-AMP
